Terpenoid biosynthesis in Matricaria chamomilla var. recutita (German chamomile) (Chamomilla recutita)

Class: Secondary metabolite biosynthesis

Member: (-)-germacrene D synthase, UniProt I6QPS5, EC 4.2.3.75
  (2E,6E)-farnesyl diphosphate = (-)-germacrene D + diphosphate [RHEA:12016] PMID:22682202
  Cofactors: Mg(2+), Mn(2+)
Member: Germacrene-A synthase, UniProt I6QSN0, EC 4.2.3.23
  (2E,6E)-farnesyl diphosphate = (+)-(R)-germacrene A + diphosphate [RHEA:12516] PMID:22682202
  Cofactors: Mg(2+), Mn(2+)
Member: Alpha-isocomene synthase, UniProt I6R4V5, EC 4.2.3.136
  (2E,6E)-farnesyl diphosphate = (-)-alpha-isocomene + diphosphate [RHEA:34699] PMID:22682202
  Cofactors: Mg(2+), Mn(2+)
Member: (-)-beta-caryophyllene synthase, UniProt I6RAQ6, EC 4.2.3.57
  (2E,6E)-farnesyl diphosphate = (-)-(E)-beta-caryophyllene + diphosphate [RHEA:28294] PMID:22682202
  Cofactors: Mg(2+), Mn(2+)
  Function: Sesquiterpene synthase involved in the biosynthesis of beta-caryophyllene as the major product and trace amounts of alpha-humulene. Produces exclusively the (-)-(E)-beta caryophyllene enantiomer.
Member: (E)-beta-ocimene synthase, chloroplastic, UniProt I6RE61, EC 4.2.3.106
  (2E)-geranyl diphosphate = (E)-beta-ocimene + diphosphate [RHEA:32691] PMID:22682202
  Cofactors: Mg(2+), Mn(2+)
  Location: Plastid, chloroplast
  Function: Monoterpene synthase involved in the biosynthesis of (E)-beta-ocimene as the major product and trace amounts of (Z)-beta-ocimene. Can only accept geranyl diphosphate as substrate.
